PdhR - Shewanellaceae
Shewanellaceae, RegPrecise 3

Biological process: Pyruvate metabolism
Effector: Pyruvate
Regulator family: GntR/Others
Regulator type: Transcription factor
Regulation mode: repressor
Genomes: Shewanella sp MR-4 (12 genes); Shewanella sp MR-7 (12 genes); Shewanella sp ANA-3 (12 genes); Shewanella oneidensis MR-1 (9 genes); Shewanella piezotolerans WP3 (10 genes); Shewanella denitrificans OS217 (9 genes); Shewanella frigidimarina NCIMB 400 (12 genes); Shewanella putrefaciens CN-32 (12 genes); Shewanella loihica PV-4 (14 genes); Shewanella baltica OS155 (12 genes); Shewanella amazonensis SB2B (21 genes); Shewanella sp W3-18-1 (12 genes); Shewanella woodyi ATCC 51908 (14 genes); Shewanella pealeana ATCC 700345 (12 genes); Shewanella sediminis HAW-EB3 (13 genes); Shewanella halifaxensis HAW-EB4 (11 genes)
Most common sites: AATTGGTCTTACCAATT, AATTGGTAAGACCAATT, AAATGGTCTGACCCCAT, AATTGGTATGACCAATT, AAGTTGTCTGACAAATT, TCTTGGTCAGACCAATT

Regulated gene orthologs, most conserved first:
- pdhR (Transcriptional repressor for pyruvate dehydrogenase complex, GntR family): 16 of 16 genomes (Shewmr4_0427, Shewmr7_3600, Shewana3_0425, SO_0423, swp_4753, Sden_3384, Sfri_3778, Sputcn32_3418, Shew_3432, Sbal_3914, Sama_0374, Sputw3181_0525, Swoo_0318, Spea_0418, Ssed_0430, Shal_0475)
- aceE (Pyruvate dehydrogenase E1 component (EC 1.2.4.1)): 16 of 16 genomes (Shewmr4_0428, Shewmr7_3599, Shewana3_0426, SO_0424, swp_4752, Sden_3383, Sfri_3777, Sputcn32_3417, Shew_3431, Sbal_3913, Sama_0375, Sputw3181_0526, Swoo_0319, Spea_0419, Ssed_0431, Shal_0476)
- aceF (Dihydrolipoamide acetyltransferase component of pyruvate dehydrogenase complex (EC 2.3.1.12)): 16 of 16 genomes (Shewmr4_0429, Shewmr7_3598, Shewana3_0427, SO_0425, swp_4751, Sden_3382, Sfri_3776, Sputcn32_3416, Shew_3430, Sbal_3912, Sama_0376, Sputw3181_0527, Swoo_0320, Spea_0420, Ssed_0432, Shal_0477)
- pflB (Pyruvate formate-lyase (EC 2.3.1.54)): 16 of 16 genomes (Shewmr4_1494, Shewmr7_1561, Shewana3_1555, SO_2912, swp_1952, Sden_2406, Sfri_2473, Sputcn32_2378, Shew_2390, Sbal_2671, Sama_1498, Sputw3181_1631, Swoo_2883, Spea_1672, Ssed_1708, Shal_2592)
- pflA (Pyruvate formate-lyase activating enzyme (EC 1.97.1.4)): 16 of 16 genomes (Shewmr4_1493, Shewmr7_1560, Shewana3_1554, SO_2913, swp_1951, Sden_2407, Sfri_2474, Sputcn32_2379, Shew_2391, Sbal_2672, Sama_1497, Sputw3181_1630, Swoo_2884, Spea_1671, Ssed_1707, Shal_2593)
- lpdA (Dihydrolipoamide dehydrogenase of pyruvate dehydrogenase complex (EC 1.8.1.4) @ Dihydrolipoamide dehydrogenase (EC 1.8.1.4)): 15 of 16 genomes (Shewmr4_0430, Shewmr7_3597, Shewana3_0428, SO_0426, Sden_3381, Sfri_3775, Sputcn32_3415, Shew_3429, Sbal_3911, Sama_0377, Sputw3181_0528, Swoo_0321, Spea_0421, Ssed_0433, Shal_0478)
- aceB (Malate synthase (EC 2.3.3.9)): 14 of 16 genomes (Shewmr4_2767, Shewmr7_2845, Shewana3_2943, SO_1483, Sden_1245, Sfri_1101, Sputcn32_1238, Shew_1275, Sbal_1316, Sama_2381, Sputw3181_2866, Swoo_1528, Spea_1290, Ssed_1414)
- oadG (Oxaloacetate decarboxylase gamma chain (EC 4.1.1.3)): 14 of 16 genomes (Shewmr4_2987, Shewmr7_3069, Shewana3_3166, swp_1378, Sfri_1065, Sputcn32_1029, Shew_1219, Sbal_1024, Sama_1051, Sputw3181_3136, Swoo_3337, Spea_1198, Ssed_1320, Shal_1235)
- oadA (Oxaloacetate decarboxylase alpha chain (EC 4.1.1.3)): 14 of 16 genomes (Shewmr4_2986, Shewmr7_3068, Shewana3_3165, swp_1379, Sfri_1066, Sputcn32_1030, Shew_1220, Sbal_1025, Sama_1052, Sputw3181_3135, Swoo_3336, Spea_1199, Ssed_1321, Shal_1236)
- oadB (Oxaloacetate decarboxylase beta chain (EC 4.1.1.3)): 14 of 16 genomes (Shewmr4_2985, Shewmr7_3067, Shewana3_3164, swp_1380, Sfri_1067, Sputcn32_1031, Shew_1221, Sbal_1026, Sama_1053, Sputw3181_3134, Swoo_3335, Spea_1200, Ssed_1322, Shal_1237)
- aceA (Isocitrate lyase (EC 4.1.3.1)): 12 of 16 genomes (Shewmr4_2766, Shewmr7_2844, Shewana3_2942, SO_1484, Sden_1246, Sfri_1102, Sputcn32_1239, Shew_1276, Sbal_1317, Sama_2380, Sputw3181_2865, Ssed_1415)
- pflX (pyruvate formate lyase-related hypothetical transporter): 11 of 16 genomes (swp_1953, Sden_2405, Sfri_2472, Sputcn32_2377, Shew_2389, Sama_1499, Sputw3181_1632, Swoo_2882, Spea_1673, Ssed_1709, Shal_2591)
- focA (formate transporter): 6 of 16 genomes (Shewmr4_1495, Shewmr7_1562, Shewana3_1556, SO_2911, Sbal_2670, Swoo_2880)
- deaD (Cold-shock DEAD-box protein A): 5 of 16 genomes (swp_4551, Swoo_0636, Spea_0566, Ssed_4029, Shal_0628)
- lldP (L-lactate permease): 2 of 16 genomes (Shew_3135, Sama_2439)
- dld (Predicted D-lactate dehydrogenase, Fe-S protein, FAD/FMN-containing): 2 of 16 genomes (Shew_3136, Sama_2440)
- gltA (citrate synthase): 1 of 16 genomes (Sama_1422)
- sdhC (succinate dehydrogenase, cytochrome b556 subunit): 1 of 16 genomes (Sama_1423)
- sdhD (succinate dehydrogenase, hydrophobic membrane anchor protein): 1 of 16 genomes (Sama_1424)
- sdhA (succinate dehydrogenase, flavoprotein subunit): 1 of 16 genomes (Sama_1425)
- sdhB (succinate dehydrogenase, iron-sulfur protein): 1 of 16 genomes (Sama_1426)
- ppc (Phosphoenolpyruvate carboxylase (EC 4.1.1.31)): 1 of 16 genomes (Sama_0254)
- SO0273 (protein of unknown function DUF1439): 1 of 16 genomes (Sama_0253)
